Organism: Homo sapiens

Complexes listed under this subunit:
1. [this subunit] x4 [PDB; PDB:3ix0]

Subunit: MSMB